Protein: Abcc9 (ATP binding cassette subfamily C member 9)
Species: Rattus norvegicus
Database: PhosphoSitePlus regulatory sites
Protein type: Channel, potassium; Membrane protein, integral; Membrane protein, multi-pass; Transporter; Transporter, ABC family
UniProt: Q63563

Modified sites with a known effect (2):
- T632 phosphorylation: FESCKKHtGVQSKPI | function: activity, induced; protein stabilization; protein conformation | PMID 26198630
- S636 phosphorylation: KKHTGVQsKPINRKQ | function: activity, induced; protein stabilization; protein conformation | PMID 26198630
